A drug

[Properties]
- Formula: C42H62O16
- Exact mass: 822.4038
- Mol weight: 822.93
- Source: Glycyrrhiza glabra

[Efficacy]
- Anti-ulcerative, Expectorant

This drug is Glycyrrhizin (JAN).
KEGG drug D00157
Also called: Glycyrrhizic acid

[Classification]
- Anatomical Therapeutic Chemical (ATC) classification > A ALIMENTARY TRACT AND METABOLISM > A05 BILE AND LIVER THERAPY > A05B LIVER THERAPY, LIPOTROPICS > A05BA Liver therapy > A05BA08 Glycyrrhizic acid
- Risk category of Japanese OTC drugs > Third-class OTC drugs > Inorganic and organic chemicals > Glycyrrhizin

[Comment]
- Glycyrrhizin: major constituent of Glycyrrhiza glabra
- Same as: C02284
- ATC code: A05BA08
- Chemical structure group: DG03217

[Cross-references]
- CAS: 1405-86-3
- PubChem: 7847225
- LigandBox: D00157
- NIKKAJI: J1.238F
